One‐carbon metabolism links the folate cycle with the methionine cycle
Dietary intervention as a therapeutic for cancer. Mami Morita, et al. Cancer Sci. 2021 Feb;112(2):498-504. PMC7893991, FIGURE 4

One‐carbon metabolism links the folate cycle with the methionine cycle. In this pathway, the methyl group (one‐carbon unit) of serine (Ser) is transferred to metabolites in the folate and then methionine cycles. S‐adenosylmethionine (SAM) functions as a universal methyl donor for methylation of proteins and nucleotides (denoted as X). The anti–cancer drugs 5‐fluorouracil (5‐FU) and methotrexate (MTX) block folate metabolism. DHF, dihydrofolic acid; HCY, homocysteine; SAH, S‐adenosyl‐homocysteine; THF, tetrahydrofolic acid; 5,10‐MeTHF, 5,10‐methyleneTHF; 5‐MeTHF, 5‐methylTHF

Possible Homo sapiens genes, matched automatically to the figure's text: MTX1, SLTM, ACSM3
